A KEGG ortholog group

[Functional classification]
- KEGG Orthology (KO) > Not Included in Pathway or Brite > Unclassified: metabolism > Enzymes with EC numbers
- Enzymes > 1. Oxidoreductases > 1.3  Acting on the CH-CH group of donors > 1.3.99  With unknown physiological acceptors > 1.3.99.16  isoquinoline 1-oxidoreductase

This ortholog is isoquinoline 1-oxidoreductase subunit alpha.
KEGG ortholog K07302
Symbol: iorA
EC: 1.3.99.16

[Genes in model organisms]
- Pseudomonas aeruginosa PAO1: PA1881, PA2379

[Cross-references]
- COG: COG2080
- GO: 0047121

[References]
- Lehmann M et al. Purification and characterization of isoquinoline 1-oxidoreductase from Pseudomonas diminuta 7, a novel molybdenum-containing hydroxylase. J Biol Chem 269:11254-60 (1994) PMID:8157655
